Thiamine diphosphate biosynthesis in Streptococcus pneumoniae (strain ATCC 700669 / Spain 23F-1)

Class: Cofactor biosynthesis

Member: Probable tRNA sulfurtransferase, gene thiI (SPN23F08040), UniProt B8ZNS6, EC 2.8.1.4
  [ThiI sulfur-carrier protein]-S-sulfanyl-L-cysteine + a uridine in tRNA + 2 reduced [2Fe-2S]-[ferredoxin] + ATP + H(+) = [ThiI sulfur-carrier protein]-L-cysteine + a 4-thiouridine in tRNA + 2 oxidized [2Fe-2S]-[ferredoxin] + AMP + diphosphate [RHEA:24176]
  [ThiS sulfur-carrier protein]-C-terminal Gly-Gly-AMP + S-sulfanyl-L-cysteinyl-[cysteine desulfurase] + AH2 = [ThiS sulfur-carrier protein]-C-terminal-Gly-aminoethanethioate + L-cysteinyl-[cysteine desulfurase] + A + AMP + 2 H(+) [RHEA:43340]
  Location: Cytoplasm
  Function: Catalyzes the ATP-dependent transfer of a sulfur to tRNA to produce 4-thiouridine in position 8 of tRNAs, which functions as a near-UV photosensor. Also catalyzes the transfer of sulfur to the sulfur carrier protein ThiS, forming ThiS-thiocarboxylate. This is a step in the synthesis of thiazole, in the thiamine biosynthesis pathway. The sulfur is donated as persulfide by IscS.
  Evidence for the pathway: by sequence model

Sub-pathway: 4-methyl-5-(2-phosphoethyl)-thiazole from 5-(2-hydroxyethyl)-4-methylthiazole
Step 1 of 1: Hydroxyethylthiazole kinase 1, gene thiM1 (SPN23F06420), UniProt B8ZN14, EC 2.7.1.50
  5-(2-hydroxyethyl)-4-methylthiazole + ATP = 4-methyl-5-(2-phosphooxyethyl)-thiazole + ADP + H(+) [RHEA:24212]
  Cofactors: Mg(2+)
  Evidence for the pathway: by sequence model
Step 1 of 1: Hydroxyethylthiazole kinase 2, gene thiM2 (SPN23F06490), UniProt B8ZN21, EC 2.7.1.50
  5-(2-hydroxyethyl)-4-methylthiazole + ATP = 4-methyl-5-(2-phosphooxyethyl)-thiazole + ADP + H(+) [RHEA:24212]
  Cofactors: Mg(2+)
  Evidence for the pathway: by sequence model
